Category: Semaphorin
Organism: Homo sapiens
Source: ICELLNET complex, subfamily

Members (32):
- CD72, DCBLD2, ERBB2, KDR, MET, NRP1, NRP2, PLXNA1, PLXNA2, PLXNA3, PLXNA4, PLXNB1, PLXNB2, PLXNB3, PLXNC1, PLXND1, PTPRC, SEMA3A, SEMA3B, SEMA3C, SEMA3E, SEMA3F, SEMA3G, SEMA4A, SEMA4B, SEMA4C, SEMA4D, SEMA5A, SEMA6A, SEMA6B, SEMA6D, SEMA7A